MNXR185118: reaction in the MetaNetX namespace

Reaction: 4-HMA-AcmD-Proteins + AMP = 3-hydroxy-4-methylanthranilyl-5'-AMP + ACP
Not balanced or not checked.
Compounds:
- 4-HMA-AcmD-Proteins (MNXM1091473; seedM:cpd37162), C22H33N4O10PS*2, charge 0, SMILES [*][NH2+][C@@H](COP(=O)([O-])OCC(C)(C)[C@@H](O)C(=O)NCCC(=O)NCCSC(=O)C1=CC=C(C)C(O)=C1N)C([*])=O
- AMP (MNXM728294; chebi:456215), C10H12N5O7P, charge -2, SMILES NC1=NC=NC2=C1N=CN2[C@@H]1O[C@H](COP(=O)([O-])[O-])[C@@H](O)[C@H]1O
- 3-hydroxy-4-methylanthranilyl-5'-AMP (MNXM162630; chebi:91232), C18H20N6O9P, charge -1, SMILES CC1=C(O)C(N)=C(C(=O)OP(=O)([O-])OC[C@H]2O[C@@H](N3C=NC4=C3N=CN=C4N)[C@H](O)[C@@H]2O)C=C1
- ACP (MNXM740696; seedM:cpd11493)

The same reaction in each source database:
- ModelSEED rxn43383: ACP + 3-hydroxy-4-methylanthranilyl-adenylate = AMP + H+ + 4-HMA-AcmD-Proteins
